Reaction: 1,2-Diacyl-sn-glycerol(14:0/20:5(5Z,8Z,11Z,14Z,17Z)) (MNXM1091508) + Phosphatidylcholine(14:0/16:0) (MNXM1093703) = 1-14:0-2-lysophosphatidylcholine (MNXM1091648) + Triacylglycerol (14:0/20:5(5Z,8Z,11Z,14Z,17Z)/16:0) (MNXM1094163)
Not balanced or not checked.

The same reaction in each source database:
- BiGG: 1-14:0-2-lysophosphatidylcholine + Triacylglycerol (14:0/20:5(5Z,8Z,11Z,14Z,17Z)/16:0) = 1,2-Diacyl-sn-glycerol(14:0/20:5(5Z,8Z,11Z,14Z,17Z)) + Phosphatidylcholine(14:0/16:0)

Names: Phospholipid: diacylglycerol acyltransferase (14:0/20:5(5Z,8Z,11Z,14Z,17Z)/16:0)

Source identifiers: BiGG PLDAGAT_MYRS_EPA_PALM_PC_1_c
MetaNetX MNXR161708
